Drosophila insulin signaling pathway
Use of a Label-Free Quantitative Platform Based on MS/MS Average TIC to Calculate Dynamics of Protein Complexes in Insulin Signaling. Xuemei Yang, et al. J Biomol Tech. 2009 Dec;20(5):272-277. PMC2777340, FIGURE 4

The Drosophila insulin signaling pathway. PIP3, Phosphatidylinositol 3,4,5-triphosphate; PTEN, phosphatase and tensin homologue deleted on chromosome 10; dTor, target of rapamycin Drosophila; PDK1, phosphoinositide-dependent kinase-1; FKH, forkhead; RTK, receptor tyryosine kinase; PTP-ER, protein tyrosine phosphatase-ERK/enhancer.

Text mining of the figure suggests these Homo sapiens genes: PTEN, PDK1, SHE, GRB2, RICTOR, TSC2, TSC1, RHEB
